MNXR182889: Reduced rubredoxin:NADP+ oxidoreductase

Reaction: NADP(+) + 2 Reduced rubredoxin = NADPH + 2 Oxidized rubredoxin
Not balanced or not checked.
Compounds:
- NADP(+) (MNXM5; chebi:58349), C21H25N7O17P3, charge -3, SMILES NC(=O)C1=CC=C[N+]([C@@H]2O[C@H](COP(=O)([O-])OP(=O)([O-])OC[C@H]3O[C@@H](N4C=NC5=C4N=CN=C5N)[C@H](OP(=O)([O-])[O-])[C@@H]3O)[C@@H](O)[C@H]2O)=C1
- Reduced rubredoxin (MNXM739110; seedM:cpd11651)
- NADPH (MNXM738702; chebi:57783), C21H26N7O17P3, charge -4, SMILES NC(=O)C1=CN([C@@H]2O[C@H](COP(=O)([O-])OP(=O)([O-])OC[C@H]3O[C@@H](N4C=NC5=C4N=CN=C5N)[C@H](OP(=O)([O-])[O-])[C@@H]3O)[C@@H](O)[C@H]2O)C=CC1
- Oxidized rubredoxin (MNXM739058; seedM:cpd11681)

The same reaction in each source database:
- ModelSEED rxn39317 (Reduced rubredoxin:NADP+ oxidoreductase): NADP + 2 Reduced rubredoxin = NADPH + H+ + 2 Oxidized rubredoxin
